6 reactions in ModelSEED biochemistry, ordered through shared intermediates.

1. poly[1,4-(N-acetyl-beta-D-glucosaminide)] glycanohydrolase (rxn17919): CHITIN <=> Chitodextrins. EC 3.2.1.14
2. N,N'-diacetylchitobiose synthase (rxn23051): H2O + Chitodextrins <=> Chitobiose. EC 3.2.1.14
3. unnamed reaction (rxn44069): H2O + CHITIN <=> 2 Chitodextrins. EC 3.2.1.14
4. unnamed reaction (rxn41804): Chitodextrins [outside] <=> Chitodextrins [inside]
5. N,N'-diacetylchitobiose synthase (rxn43685): H2O + Chitodextrins <=> Chitobiose + chitotriose. EC 3.2.1.202
6. chitotriose beta-N-acetylglucosaminidase (rxn23056): H2O + chitotriose => N-Acetyl-D-glucosamine + Chitobiose. EC 3.2.1.52; dG'0 -3.7 +/- 0.6 kcal/mol (eQuilibrator)

The MetaCyc pathway above is chitin degradation II (Vibrio).
Classes: Chitin Degradation; Polysaccharide Degradation; Polymeric Compound Degradation; Carbohydrate Degradation; Degradation/Utilization/Assimilation